MNXR157920: Mannosyltransferase gal(a1-3)man

Reaction: Cytoplasmic O antigen group O:8 partial repeat unit (1) on undecaprenyl diphosphate carrier + GDP = GDP-alpha-D-mannose + Undecaprenyl-diphosphate-galactose
Not balanced or not checked.
Compounds:
- Cytoplasmic O antigen group O:8 partial repeat unit (1) on undecaprenyl diphosphate carrier (MNXM1094344; biggM:udcdpgal_a1_3_man)
- GDP (MNXM1103285; chebi:58189), C10H12N5O11P2, charge -3, SMILES NC1=NC2=C(N=CN2[C@@H]2O[C@H](COP(=O)([O-])OP(=O)([O-])[O-])[C@@H](O)[C@H]2O)C(=O)N1
- GDP-alpha-D-mannose (MNXM1104188; chebi:57527), C16H23N5O16P2, charge -2, SMILES NC1=NC2=C(N=CN2[C@@H]2O[C@H](COP(=O)([O-])OP(=O)([O-])O[C@H]3O[C@H](CO)[C@@H](O)[C@H](O)[C@@H]3O)[C@@H](O)[C@H]2O)C(=O)N1
- Undecaprenyl-diphosphate-galactose (MNXM147330; biggM:udcdpgal)

The same reaction in each source database:
- BiGG GTGAL13MAN (Mannosyltransferase gal(a1-3)man): GDP C10H12N5O11P2 + Cytoplasmic O antigen group O:8 partial repeat unit (1) on undecaprenyl diphosphate carrier = GDP-D-mannose + Undecaprenyl-diphosphate-galactose
